histamine biosynthesis (MetaCyc pathway; reactions matched in BKMS-react)

- histidine decarboxylase (EC 4.1.1.22) [Homo sapiens HDC; Mus musculus Hdc]; phenylalanine decarboxylase (EC 4.1.1.53): L-histidine = histamine + CO2
   note: natural substrates
   ids: KEGG R01167; MetaCyc HISTIDINE-DECARBOXYLASE-RXN; SABIO-RK 1405; BRENDA BR283
Gene names in square brackets are Swiss-Prot proteins with that EC number.